GGA2 (Homo sapiens): relations recorded in Comparative Toxicogenomics Database
This database curates links between chemicals and genes. Its gene-to-gene pairs are inferred by rule, often only because both genes are linked to the same chemical, so the cited papers may not show a direct effect.

GGA2 has its expression controlled by NOG [PMID 27188386].
GGA2 is affected by N,N,N',N'-tetrakis(2-pyridylmethyl)ethylenediamine [PMID 12756304]; Resveratrol [PMID 23557933]; afimoxifene [PMID 16849584]; benzene [PMID 19162166]; benzo[a]pyrene [PMID 26238291, 32717239]; bisphenol A [PMID 29275510, 30903817]; caffeine [PMID 35688186]; carbamazepine [PMID 25979313]; coumestrol [PMID 19167446]; dorsomorphin [PMID 27188386]; potassium dichromate [PMID 23718831]; rigosertib [PMID 22351695]; trichostatin A [PMID 24935251, 26272509, 27188386]; valproic acid [PMID 23179753, 25979313, 26272509, 27188386].